Dobutamine Drug Metabolism Action Pathway (SMP0143278)

Organism: Homo sapiens
Category: Metabolite Pathway / Drug Action

Compounds and other labels in the diagram
Dobutamine